Text mining of the figure suggests these Homo sapiens genes: CD80, APC, JAG1, CCL2

Caption: Emerging immunotherapy strategies based on the Notch signaling pathway. A Combination with immune checkpoint inhibitors: Joint targeting of Notch and molecules like PD-1/PD-L1 or CTLA-4 enhances anti-tumor immunity. B Combination with CAR therapy: CARs directed against Notch pathway components target tumor cells and modulate the tumor microenvironment to overcome resistance. C Combination with cancer vaccines and oncolytic viruses: Oncolytic viruses and tumor antigen vaccines synergistically activate cytotoxic T cells via direct immune stimulation or dual epitope presentation
Paper: Notch signaling in the tumor microenvironment: recent advances and targeted therapeutics. Di Chen, et al. Mol Cancer. 2026;25(NA). PMC12952144, F5
Pathway figure: Emerging immunotherapy strategies based on the Notch signaling pathway
